MNXR199951: reaction in the MetaNetX namespace

Reaction: 3-hydroxyanthranilate (MNXM1108156) + H(+) (MNXM1) + ATP (MNXM3) = diphosphate (MNXM11) + 3-hydroxyanthranilate adenylate (MNXM1559846)
Mass and charge balanced.
Compounds:
- 3-hydroxyanthranilate (MNXM1108156; chebi:36559), C7H6NO3, charge -1, SMILES NC1=C(C(=O)[O-])C=CC=C1O
- H(+) (MNXM1; mnx:PROTON), H, charge 1, SMILES [H+]
- ATP (MNXM3; chebi:30616), C10H12N5O13P3, charge -4, SMILES NC1=NC=NC2=C1N=CN2[C@@H]1O[C@H](COP(=O)([O-])OP(=O)([O-])OP(=O)([O-])[O-])[C@@H](O)[C@H]1O
- diphosphate (MNXM11; chebi:33019), HO7P2, charge -3, SMILES [H]OP(=O)([O-])OP(=O)([O-])[O-]
- 3-hydroxyanthranilate adenylate (MNXM1559846; metacycM:CPD-25899), C17H18N6O9P, charge -1, SMILES NC1=C2N=CN([C@@H]3O[C@H](COP(=O)([O-])OC(=O)C4=CC=CC(O)=C4N)[C@@H](O)[C@H]3O)C2=NC=N1

The same reaction in each source database:
- MetaCyc RXN-23294: 3-hydroxyanthranilate + ATP + H+ => 3-hydroxyanthranilate adenylate + diphosphate
